MNXR197502: reaction in the MetaNetX namespace

Reaction: S-adenosyl-L-homocysteine + equisetin + H(+) = S-adenosyl-L-methionine + N-desmethylequisetin
Mass and charge balanced.
Compounds:
- S-adenosyl-L-homocysteine (MNXM1102167; chebi:57856), C14H20N6O5S, charge 0, SMILES NC1=NC=NC2=C1N=CN2[C@@H]1O[C@H](CSCC[C@H]([NH3+])C(=O)[O-])[C@@H](O)[C@H]1O
- equisetin (MNXM1368281; seedM:cpd34264), C22H30NO4, charge -1, SMILES C/C=C/[C@@H]1C=C[C@@H]2C[C@H](C)CC[C@H]2[C@]1(C)C(=O)C1=C([O-])[C@H](CO)N(C)C1=O
- H(+) (MNXM1; mnx:PROTON), H, charge 1, SMILES [H+]
- S-adenosyl-L-methionine (MNXM1363767; chebi:59789), C15H23N6O5S, charge 1, SMILES C[S+](CC[C@H]([NH3+])C(=O)[O-])C[C@H]1O[C@@H](N2C=NC3=C2N=CN=C3N)[C@H](O)[C@@H]1O
- N-desmethylequisetin (MNXM1368251; seedM:cpd31635), C21H28NO4, charge -1, SMILES C/C=C/[C@@H]1C=C[C@@H]2C[C@H](C)CC[C@H]2[C@]1(C)C(=O)C1=C([O-])[C@H](CO)NC1=O

The same reaction in each source database:
- ModelSEED rxn46491: S-Adenosyl-L-methionine + N-desmethylequisetin = S-Adenosyl-homocysteine + H+ + equisetin
